Kinetic measurements of one enzymatic reaction
Artemisia tridentata subsp. spiciformis: Transferring alkyl or aryl groups, other than methyl groups (EC 2.5.1), FDS-5 (Q7XYS8). Source: Enzymes encoded by the farnesyl diphosphate synthase gene family in the Big Sagebrush Artemisia tridentata ssp. spiciformis (PMID 12782626).
  - forward direction; tissue shoot; recombinant; pH 7, 30 °C; Km(Dimethylallyl diphosphate) 0.00143 ± 0.00015 M, kcat 0.05333 s^-1, concentration(unknown compound) 0.0003 to 0.01 mg/ml, concentration(Dimethylallyl diphosphate) 0 to 0.00015 M, kcat/Km(Dimethylallyl diphosphate) 36.67 M^-1 s^-1

Reaction: 2 Dimethylallyl diphosphate <-> Chrysanthemyl diphosphate + Lavandulyl diphosphate (SABIO-RK)
MetaNetX Reaction: MNXR133191